POLR3D (polymerase (RNA) III (DNA directed) polypeptide D, 44kDa)
Signalling relations curated in SPIKE. Organism: Homo sapiens.

- Member of: RNA Polymerase III Holoenzyme (complex)
- Upstream: MIR320A inhibits (-) POLR3D [Kim 2008, PMID 18852463]